MNXR108090: GTP:alpha-D-hexose-1-phosphate gluanylyltransferase

Reaction: GTP (MNXM1103553) + H(+) (MNXM1) + alpha-D-Hexose 1-phosphate (MNXM733628) = diphosphate (MNXM11) + GDPhexose (MNXM54810)
Mass and charge balanced.
Compounds:
- GTP (MNXM1103553; chebi:37565), C10H12N5O14P3, charge -4, SMILES NC1=NC2=C(N=CN2[C@@H]2O[C@H](COP(=O)([O-])OP(=O)([O-])OP(=O)([O-])[O-])[C@@H](O)[C@H]2O)C(=O)N1
- H(+) (MNXM1; mnx:PROTON), H, charge 1, SMILES [H+]
- alpha-D-Hexose 1-phosphate (MNXM733628; keggC:C01171), C6H13O9P, charge 0, SMILES O=P(O)(O)O[C@H]1OC(CO)C(O)C(O)C1O
- diphosphate (MNXM11; chebi:33019), HO7P2, charge -3, SMILES [H]OP(=O)([O-])OP(=O)([O-])[O-]
- GDPhexose (MNXM54810; keggC:C01581), C16H25N5O16P2, charge 0, SMILES NC1=NC2=C(N=CN2[C@@H]2O[C@H](COP(=O)(O)OP(=O)(O)O[C@H]3OC(CO)C(O)C(O)C3O)[C@@H](O)[C@H]2O)C(=O)N1
EC numbers: 2.7.7.28 (nucleoside-triphosphate-aldose-1-phosphate nucleotidyltransferase)

The same reaction in each source database:
- KEGG R03318 (GTP:alpha-D-hexose-1-phosphate gluanylyltransferase): GTP + alpha-D-Hexose 1-phosphate <=> Diphosphate + GDPhexose
- ModelSEED rxn02378 (GTP:alpha-D-hexose-1-phosphate gluanylyltransferase; R03318): GTP + alpha-D-Hexose 1-phosphate = PPi + GDPhexose
